Organism: Arabidopsis thaliana
EC: 2.7.7.4; 2.7.1.25
Copies in the complex: 4

Function:
Mediates selenate (Se) reduction, and promotes Se and sulfur (S) uptake and assimilation.

Reactions catalysed:
Sulfate + Adenosine triphosphate => Adenosine phosphosulfate + Pyrophosphate

Enzyme or complex: ATP sulfurylase 1, chloroplastic (APS1, UniProt Q9LIK9)